MNXR201562: reaction in the MetaNetX namespace

Reaction: O-propanoyl-(R)-carnitine (MNXM1105887) [side 1] + 2 Na(+) (MNXM27) [side 1] + chloride (MNXM735978) [side 1] = O-propanoyl-(R)-carnitine (MNXM1105887) [side 2] + 2 Na(+) (MNXM27) [side 2] + chloride (MNXM735978) [side 2]
Mass and charge balanced. Transport between compartments.
Compounds:
- O-propanoyl-(R)-carnitine (MNXM1105887; chebi:53210), C10H19NO4, charge 0, SMILES CCC(=O)O[C@H](CC(=O)[O-])C[N+](C)(C)C
- Na(+) (MNXM27; chebi:29101), Na, charge 1, SMILES [Na+]
- chloride (MNXM735978; chebi:17996), Cl, charge -1, SMILES [Cl-]

The same reaction in each source database:
- Rhea 71295: O-propanoyl-(R)-carnitine(out) + chloride(out) + 2 Na(+)(out) = O-propanoyl-(R)-carnitine(in) + chloride(in) + 2 Na(+)(in)
